PI15 (Homo sapiens): relations recorded in Comparative Toxicogenomics Database
Pathway Commons computed the links between genes from records about chemicals. Many just mean that two genes share a chemical or a treatment in the cited papers.

PI15 has its expression controlled by NOG [PMID 27188386].
PI15 has its state changed by AQP7 [PMID 11972053, 32406909]; AQP9 [PMID 11972053, 19341753, 32406909]; AS3MT [PMID 28537708, 32406909]; CTSL [PMID 23968587, 32406909]; GSTO1 [PMID 16930657, 32406909]; PNP [PMID 12928150, 19248796, 32406909]; SLCO1B1 [PMID 16479312, 32406909].
PI15 is affected by 17beta-estradiol [PMID 20660070]; CGP 52608 [PMID 28238834]; Resveratrol [PMID 23557933]; aflatoxin B1 [PMID 27153756]; arsenite(3-) [PMID 32406909]; benzo[a]pyrene [PMID 27901495]; bisphenol A [PMID 31601247]; bisphenol F [PMID 31601247]; dorsomorphin [PMID 27188386]; doxorubicin [PMID 29803840]; fonofos [PMID 22847954]; fulvestrant [PMID 31601247]; mercury dibromide [PMID 27188386]; methotrexate [PMID 24449571]; nickel atom [PMID 25583101]; niclosamide [PMID 36318118]; paracetamol [PMID 21420995, 22230336, 29067470]; parathion [PMID 22847954]; phenylmercury acetate [PMID 26272509, 27188386]; progesterone [PMID 20660070]; terbufos [PMID 22847954]; trichostatin A [PMID 26705709]; valproic acid [PMID 26272509, 27188386, 28001369].
PI15 is in a complex with G3BP1; RORA.